Pathway figure: The interaction between activated MEK and the suppression of PKR function during viral infection of tumor cells by ΔG134.5 mutant viruses
Paper: Activated MEK Suppresses Activation of PKR and Enables Efficient Replication and In Vivo Oncolysis by Δγ134.5 Mutants of Herpes Simplex Virus 1. Kerrington D. Smith, et al. J Virol. 2006 Feb;80(3):1110-1120. PMC1346955, F11

Caption: Model for the interaction between activated MEK and the suppression of PKR function during viral infection of tumor cells by Δγ134.5 mutant viruses. Earlier studies demonstrated that activation of the ERK kinase (MEK)/ERK pathway by either oncogenic activating mutations of RAS isoforms, point mutations within B-RAF alleles, or receptor tyrosine kinase activation/overexpression is involved in transformation and tumor progression. In addition, Ras-independent activation of Raf/MEK/ERK signaling is cell and tumor type specific. This report shows that activated MEK suppresses PKR autophosphorylation and effectively blocks PKR-mediated eIF-2α phosphorylation. Tumor cells with activated MEK/ERK signaling therefore are exquisitely permissive to Δγ134.5 mutant viral replication and oncolysis.
